Curated chemical-gene interactions, Comparative Toxicogenomics Database
Organism: Canis lupus familiaris

The compound results in decreased expression of protein:
- GJA1 (PMID 15736408)

Compound: Dimethylnitrosamine (MeSH D004128)
